RHEA:74491: [(1'E)-5'-(3',3'-dimethyloxiran-2'-yl)-3'-hydroxy-3'-methylpent-1'-en-1'-yl]-quinolinone B = yaequinolone D

Left side:
- [(1'E)-5'-(3',3'-dimethyloxiran-2'-yl)-3'-hydroxy-3'-methylpent-1'-en-1'-yl]-quinolinone B: CHEBI:193079; formula C27H33NO7, charge 0; SMILES COc1ccc([C@@]2(O)c3c(ccc(/C=C/C(C)(O)CCC4OC4(C)C)c3O)NC(=O)[C@@H]2OC)cc1
Right side:
- yaequinolone D: CHEBI:193558; formula C27H33NO7, charge 0; SMILES COc1ccc([C@@]2(O)c3c(ccc(/C=C/C4(C)CCC(C)(C)C(O)O4)c3O)NC(=O)[C@@H]2OC)cc1
Reaction SMILES (left to right): COC1=CC=C([C@@]2(O)C3=C(C=CC(/C=C/C(C)(O)CCC4OC4(C)C)=C3O)NC(=O)[C@@H]2OC)C=C1>>COC1=CC=C([C@@]2(O)C3=C(C=CC(/C=C/C4(C)CCC(C)(C)C(O)O4)=C3O)NC(=O)[C@@H]2OC)C=C1
Status: approved, chemically balanced.
Cross-references: MetaCyc RXN-23352

Enzymes curated in Swiss-Prot (1 proteins, 1 organisms):
- Penicillium thymicola: penF, Quinolone epoxide rearrangement protein penF (A0A1B2CTB3; physiological direction left-to-right; experimental; PMID:28114276)

Literature: PMID:28114276
